EYA1-PAX2-TLX1 complex
Homo sapiens, CORUM

Synonyms: Hox-Eya-Pax complex
Functions: kidney development
Cell line: HEK-293 cells
Purification: coimmunoprecipitation
Reference: PMID 17785448

Subunits (3):
- TLX1 (T cell leukemia homeobox 1): T-cell leukemia homeobox protein 1
- EYA1 (EYA transcriptional coactivator and phosphatase 1): Eyes absent homolog 1
- PAX2 (paired box 2): Paired box protein Pax-2
